MNXR164769: omega-hydroxyceramide transacylase

Reaction: a linoleate-containing triacyl-sn-glycerol + N-(30-hydroxytriacontanoyl)-(6R)-6-hydroxysphingosine = a diacyl-sn-glycerol + ceramide E(C30:0)OH(C18:1)
Not balanced or not checked.
EC numbers: 2.3.1.296 (omega-hydroxyceramide transacylase)

The same reaction in each source database:
- MetaCyc RXN-20359: a linoleate-containing triacyl-sn-glycerol + N-(30-hydroxytriacontanoyl)-(6R)-6-hydroxysphingosine => ceramide E(C30:0)OH(C18:1) + a diacyl-sn-glycerol
